Flavan-3-ol metabolic pathway
Organism: Homo sapiens. WikiPathways WP4238.
Classified as: classic metabolic pathway

Proposed metabolic pathway of flavan-3-ols (also known as flavanols) in humans.
Flavanols are derivatives of flavans and include catechin, epicatechin gallate, epigallocatechin, epigallocatechin gallate, proanthocyanidins, theaflavins, thearubigins. 
These compounds differ considerably not only in their structural and functional properties, but also in their metabolism and bioavailability.
Green arrows indicate microbiota-mediated steps, and red arrows represent mammalian enzyme-mediated conversions. Pink arrows indicate steps that can be both microbiota- or enzyme-mediated. This pathway was developed based upon 22 papers; black arrows indicate missing information regarding the nature of conversion.
Acknowledgements: This pathway is based upon work from COST Action POSITIVe, supported by COST (European Cooperation in Science and Technology).

Interactions (the order is not curated; it follows the arrows of the diagram):
1. Theaflavin-3,3'-digallate is converted to Gallic acid
2. Theaflavin-3,3'-digallate is converted to Theaflavin-3-gallate
3. Theaflavin-3,3'-digallate is converted to Theaflavin-3'-gallate
4. Theaflavin-3,3'-digallate is converted to Theaflavin
5. Gallic acid is converted to 4-O-Methylgallic acid
6. Gallic acid is converted to 3,4-Dihydroxybenzoic acid
7. Gallic acid is converted to 3-O-Methylgallic acid
8. Gallic acid is converted to Pyrogallol
9. 3,4-Dihydroxybenzoic acid is converted to 3-Hydroxybenzoic acid
10. 3-Hydroxybenzoic acid is converted to 3-Hydroxyhippuric acid
11. Pyrogallol is converted to Pyrogallol-2-O-glucuronide
12. Pyrogallol is converted to Pyrogallol-1-sulfate
13. Pyrogallol is converted to Pyrogallol-2-sulfate
14. Pyrogallol is converted to Pyrocatechol
15. Theaflavin-3-gallate is converted to Theaflavin
16. Theaflavin is converted to 3-(3,4-dihydroxyphenyl)propanoic acid
17. 3-(3,4-dihydroxyphenyl)propanoic acid is converted to 3-(4'-hydroxyphenyl)propionic acid
18. 3-(4'-hydroxyphenyl)propionic acid is converted to p-hydroxybenzoic acid
19. p-hydroxybenzoic acid is converted to 4-Hydroxyhippuric acid
20. Theaflavin-3'-gallate is converted to Theaflavin
21. Theaflavin-3'-gallate is converted to Pyrogallol
22. (-)-Epicatechin 3-O-gallate is converted to Gallic acid
23. (-)-Epicatechin 3-O-gallate is converted to (-)Epigallocatechin
24. (-)-Epicatechin 3-O-gallate is converted to Pyrogallol
25. (-)Epigallocatechin is converted to Gallocatechin
26. (-)Epigallocatechin is converted to 1-(3'-4',5-trihydroxyphenyl)-3-(2'',4'',6''-trihydroxy)propan-2-ol
27. Gallocatechin is converted to (-)Epigallocatechin
28. 1-(3'-4',5-trihydroxyphenyl)-3-(2'',4'',6''-trihydroxy)propan-2-ol is converted to 5-(3',4',5'-Trihydroxyphenyl)-gamma-valerolactone
29. 5-(3',4',5'-Trihydroxyphenyl)-gamma-valerolactone is converted to 5-(3',5')-Dihydroxyphenyl-gamma-valerolactone
30. 5-(3',4',5'-Trihydroxyphenyl)-gamma-valerolactone is converted to (S)-4-Hydroxy-5-(3,4,5-trihydroxyphenyl) valeric acid
31. (S)-4-Hydroxy-5-(3,4,5-trihydroxyphenyl) valeric acid is converted to 5-(3,4,5-trihydroxyphenyl)valeric acid
32. (S)-4-Hydroxy-5-(3,4,5-trihydroxyphenyl) valeric acid is converted to (S)-4-hydroxy-5-(3,5-dihydroxyphenyl) valeric acid
33. (S)-4-Hydroxy-5-(3,4,5-trihydroxyphenyl) valeric acid is converted to Homoprotocatechuic acid
34. 5-(3,4,5-trihydroxyphenyl)valeric acid is converted to p-Hydroxyphenylacetic acid
35. p-Hydroxyphenylacetic acid + CoA is converted to p-hydroxybenzoic acid
36. p-hydroxybenzoic acid is converted to Benzoic acid-4-sulfate
37. p-hydroxybenzoic acid is converted to Hippuric acid
38. p-hydroxybenzoic acid is converted to Benzoic acid
39. Benzoic acid is converted to Hippuric acid
40. Homoprotocatechuic acid is converted to Homovanillic acid
41. Homoprotocatechuic acid is converted to p-Hydroxyphenylacetic acid
42. Homoprotocatechuic acid is converted to 3,4-Dihydroxybenzoic acid
43. Homovanillic acid is converted to p-Hydroxyphenylacetic acid
44. 3,4-Dihydroxybenzoic acid + CoA is converted to 3-Hydroxybenzoic acid
45. 3,4-Dihydroxybenzoic acid is converted to Pyrocatechol
46. 3,4-Dihydroxybenzoic acid is converted to 4-Hydroxybenzoic acid 3-sulfate
47. 3,4-Dihydroxybenzoic acid is converted to Vanillic acid
48. 3,4-Dihydroxybenzoic acid is converted to p-hydroxybenzoic acid
49. 3,4-Dihydroxybenzoic acid is converted to Benzoic acid
50. Vanillic acid is converted to p-hydroxybenzoic acid
51. Procyanidin(Dimer) is converted to (-)-Epicatechin
52. (-)-Epicatechin is converted to (-)-Epicatechin-3'-O-glucuronide
53. (-)-Epicatechin is converted to (-)-Epicatechin-3'-sulfate
54. (-)-Epicatechin is converted to 1-(3',4'-Dihydroxyphenyl)-3-(2'',4''-6''-trihydroxyphenyl)propan-2-ol
55. 1-(3',4'-Dihydroxyphenyl)-3-(2'',4''-6''-trihydroxyphenyl)propan-2-ol is converted to 5-(3''-4''-Dihydroxyphenyl)-gamma-valerolactone
56. 5-(3''-4''-Dihydroxyphenyl)-gamma-valerolactone is converted to 4-hydroxy-5-(3',4'-dihydroxyphenyl)valeric acid
57. 5-(3''-4''-Dihydroxyphenyl)-gamma-valerolactone is converted to 5'-(4'-hydroxyphenyl)-gamma-valerolactone-3-'sulfate
58. 5-(3''-4''-Dihydroxyphenyl)-gamma-valerolactone is converted to 5-(3'-hydroxyphenyl)-gamma-valerolactone-4'-O-glucuronide
59. 5-(3''-4''-Dihydroxyphenyl)-gamma-valerolactone is converted to 5-[(3-hydroxyphenyl)methyl]oxolan-2-one
60. 5-(3''-4''-Dihydroxyphenyl)-gamma-valerolactone is converted to 5-[(4-hydroxyphenyl)methyl]oxolan-2-one
61. 4-hydroxy-5-(3',4'-dihydroxyphenyl)valeric acid is converted to 5-(3''-4''-Dihydroxyphenyl)-gamma-valerolactone
62. 4-hydroxy-5-(3',4'-dihydroxyphenyl)valeric acid is converted to Homoprotocatechuic acid
63. 4-hydroxy-5-(3',4'-dihydroxyphenyl)valeric acid is converted to 3-(3-Hydroxyphenyl)propionic acid
64. 4-hydroxy-5-(3',4'-dihydroxyphenyl)valeric acid is converted to 5-(3,4-dihydroxyphenyl)pentanoic acid
65. 4-hydroxy-5-(3',4'-dihydroxyphenyl)valeric acid is converted to 3-(3,4-dihydroxyphenyl)propanoic acid
66. 4-hydroxy-5-(3',4'-dihydroxyphenyl)valeric acid is converted to 4-hydroxy-5-(3'-hydroxyphenyl)valeric acid
67. 3-(3-Hydroxyphenyl)propionic acid is converted to 3-(3-hydroxyphenyl)-3-hydroxypropanoic acid
68. 3-(3-Hydroxyphenyl)propionic acid is converted to p-hydroxyphenylacetic acid
69. 3-(3-Hydroxyphenyl)propionic acid is converted to 3-Phenylpropionic acid
70. 3-(3-hydroxyphenyl)-3-hydroxypropanoic acid is converted to p-hydroxybenzoic acid
71. p-hydroxybenzoic acid is converted to 4-hydroxyhippuric acid
72. p-hydroxyphenylacetic acid + CoA is converted to p-hydroxybenzoic acid
73. 3-Phenylpropionic acid + CoA is converted to ω-Phenylacetic acid
74. ω-Phenylacetic acid + CoA is converted to Benzoic acid
75. 3-(3,4-dihydroxyphenyl)propanoic acid is converted to 3-(3-Hydroxyphenyl)propionic acid
76. 3-(3,4-dihydroxyphenyl)propanoic acid is converted to Homoprotocatechuic acid
77. 3-(3,4-dihydroxyphenyl)propanoic acid is converted to p-Coumaric acid
78. 3-(3,4-dihydroxyphenyl)propanoic acid is converted to 3-Hydroxyphenyl propionic acid
79. 3-(3,4-dihydroxyphenyl)propanoic acid is converted to Dihydrocaffeic acid 3-sulfate (catalysed by Sulfuryltransferase)
80. 3-(3,4-dihydroxyphenyl)propanoic acid is converted to Caffeic acid
81. 3-(3,4-dihydroxyphenyl)propanoic acid is converted to Dihydroferulic acid-4'-O-glucuronide (catalysed by UDP-glucuronyltransferase)
82. 3-(3,4-dihydroxyphenyl)propanoic acid is converted to 3-(4'hydroxyphenyl)-propionic acid 3'-sulfate
83. p-Coumaric acid is converted to 3,4-Dihydroxybenzoic acid
84. p-Coumaric acid is converted to Coumaric Acid 4'-O-glucuronide
85. 3-Hydroxyphenyl propionic acid is converted to m-Coumaric acid
86. m-Coumaric acid is converted to Ferulic acid
87. Ferulic acid is converted to p-Coumaric acid (dashed line)
88. Ferulic acid is converted to Ferulic acid-4'-sulfate (catalysed by Sulfuryltransferase)
89. Ferulic acid is converted to Ferulic acid-4'-O-glucuronide
90. Ferulic acid is converted to Dihydroferulic acid (catalysed by Reductase)
91. Dihydroferulic acid is converted to Homovanillic acid
92. Dihydroferulic acid is converted to Dihydroferulic acid-4'-O-sulfate (catalysed by Sulfuryltransferase)
93. Dihydroferulic acid is converted to 3-(4'-hydroxyphenyl)propionic acid
94. Dihydroferulic acid is converted to Dihydroferulic acid-4'-O-glucuronide (catalysed by UDP-glucuronyltransferase)
95. Homovanillic acid is converted to Vanillic acid
96. Caffeic acid is converted to 3-(3,4-dihydroxyphenyl)propanoic acid (catalysed by Reductase)
97. Caffeic acid is converted to Caffeic acid-3'-sulfate (catalysed by Sulfuryltransferase)
98. Caffeic acid is converted to Ferulic acid (catalysed by Catechol-O-methyltransferase (COMT))
99. Caffeic acid is converted to Isoferulic acid (catalysed by Catechol-O-methyltransferase (COMT))
100. Isoferulic acid is converted to Isoferulic acid-3'-O-glucuronide (catalysed by UDP-glucuronyltransferase)
101. Isoferulic acid is converted to Isoferulic acid-3'-sulfate (catalysed by Sulfuryltransferase)
102. 4-hydroxy-5-(3'-hydroxyphenyl)valeric acid is converted to 5-[(3-hydroxyphenyl)methyl]oxolan-2-one
103. 4-hydroxy-5-(3'-hydroxyphenyl)valeric acid is converted to 4-[(10R)-3,6-dihydroxy-10,13-dimethyl-2,3,4,5,6,7,8,9,11,12,14,15,16,17- tetradecahydro-1H-cyclopenta[a]phenanthren-17-yl]valeric acid
104. 5-[(3-hydroxyphenyl)methyl]oxolan-2-one is converted to 5-(Hydroxyphenyl)-gamma-valerolactone-O-sulphate
105. 5-[(3-hydroxyphenyl)methyl]oxolan-2-one is converted to 4-hydroxy-5-(3'-hydroxyphenyl)valeric acid
106. 5-[(3-hydroxyphenyl)methyl]oxolan-2-one is converted to 5-(3'hydroxyphenyl)- gamma-hydroxyvaleric acid 4'-O-glucuronide
107. Catechin is converted to 3-(3,4-dihydroxyphenyl)propanoic acid
108. 3-(3,4-dihydroxyphenyl)propanoic acid is converted to 3-(4'-Hydroxyphenyl)propionic acid
109. 3-(4'-Hydroxyphenyl)propionic acid is converted to 3-Phenylpropionic acid
110. (+)Epiatechin is converted to (+)-Catechin
111. (+)-Catechin is converted to (+)Epiatechin
112. (+)-Catechin is converted to 1-(3,4-Dihydroxyphenyl)-3-(2,4,6-trihydroxyphenyl)propan-2-ol
113. 1-(3,4-Dihydroxyphenyl)-3-(2,4,6-trihydroxyphenyl)propan-2-ol is converted to 4-hydroxy-5-(3',4'-dihydroxyphenyl)valeric acid

Genes and proteins (1): COMT

Metabolites: 3-(3,4-dihydroxyphenyl)propanoic acid (PubChem-compound 348454), Theaflavin (PubChem-compound 114777), 1-(3'-4',5-trihydroxyphenyl)-3-(2'',4'',6''-trihydroxy)propan-2-ol (PubChem-compound 21722175), (-)-Epicatechin-3'-O-glucuronide (PubChem-compound 76969982), 5-(3''-4''-Dihydroxyphenyl)-gamma-valerolactone (PubChem-compound 89285), Pyrogallol (PubChem-compound 1057), 4-O-Methylgallic acid (PubChem-compound 78016), (-)-Epicatechin (PubChem-compound 72276), Theaflavin-3-gallate (PubChem-compound 102115506), 3-Hydroxyhippuric acid (PubChem-compound 450268), Theaflavin-3'-gallate (PubChem-compound 102115505), (+)-Catechin (PubChem-compound 1203), 3-Hydroxybenzoic acid (PubChem-compound 7420), Benzoic acid-4-sulfate (PubChem-compound 18690341), 4-[(10R)-3,6-dihydroxy-10,13-dimethyl-2,3,4,5,6,7,8,9,11,12,14,15,16,17- tetradecahydro-1H-cyclopenta[a]phenanthren-17-yl]valeric acid (CHEBI:52023), Dihydroferulic acid-4'-O-glucuronide (PubChem-compound 190069), 3-(4'hydroxyphenyl)-propionic acid 3'-sulfate (InChIKey MIMULQQHBAZGER-UHFFFAOYSA-M), m-Coumaric acid (PubChem-compound 637541), 5-(3'-hydroxyphenyl)-gamma-valerolactone-4'-O-glucuronide (PubChem-compound 124202062), Dihydroferulic acid-4'-O-sulfate (PubChem-compound 187489), Pyrocatechol (PubChem-compound 289), Ferulic acid-4'-O-glucuronide (PubChem-compound 6443140), Dihydrocaffeic acid 3-sulfate (PubChem-compound 49844181), (-)Epigallocatechin (PubChem-compound 72277), Isoferulic acid-3'-sulfate (PubChem-compound 71749556), Isoferulic acid-3'-O-glucuronide (PubChem-compound 49844484), 5-(3',4',5'-Trihydroxyphenyl)-gamma-valerolactone (PubChem-compound 44389277), 5-[(4-hydroxyphenyl)methyl]oxolan-2-one (PubChem-compound 11550142), Ferulic acid (PubChem-compound 709), Caffeic acid (PubChem-compound 689043), 3-Phenylpropionic acid (PubChem-compound 107), Benzoic acid (PubChem-compound 243), Homovanillic acid (PubChem-compound 1738), p-hydroxyphenylacetic acid (PubChem-compound 127), Coumaric Acid 4'-O-glucuronide (PubChem-compound 71314996), 5'-(4'-hydroxyphenyl)-gamma-valerolactone-3-'sulfate (CHEBI:88750), 3,4-Dihydroxybenzoic acid (CHEBI:36062), Procyanidin(Dimer) (PubChem-compound 11250133), 3-Hydroxyphenyl propionic acid (PubChem-compound 91), ω-Phenylacetic acid (PubChem-compound 999), Hippuric acid (PubChem-compound 464), 4-hydroxy-5-(3'-hydroxyphenyl)valeric acid (PubChem-compound 52920334), Dihydroferulic acid (PubChem-compound 14340), 5-(3,4-dihydroxyphenyl)pentanoic acid (PubChem-compound 49831816), Homoprotocatechuic acid (PubChem-compound 547), Caffeic acid-3'-sulfate (PubChem-compound 102261219), 1-(3,4-Dihydroxyphenyl)-3-(2,4,6-trihydroxyphenyl)propan-2-ol (PubChem-compound 21722175), 3-(3-Hydroxyphenyl)propionic acid (PubChem-compound 91), Theaflavin-3,3'-digallate (PubChem-compound 21146795), p-hydroxybenzoic acid (PubChem-compound 135), p-Coumaric acid (PubChem-compound 17450), p-Hydroxyphenylacetic acid (PubChem-compound 127),
5-(3,4,5-trihydroxyphenyl)valeric acid (PubChem-compound 101786869), (+)Epiatechin (PubChem-compound 12309508), (-)-Epicatechin 3-O-gallate (PubChem-compound 65064), Vanillic acid (PubChem-compound 8468), 5-(3'hydroxyphenyl)- gamma-hydroxyvaleric acid 4'-O-glucuronide (InChIKey LLKUARGHNZMSRT-UHFFFAOYNA-N), 5-[(3-hydroxyphenyl)methyl]oxolan-2-one (PubChem-compound 3028409), 4-hydroxyhippuric acid (PubChem-compound 151012), 3-(3-hydroxyphenyl)-3-hydroxypropanoic acid (PubChem-compound 102959), (S)-4-Hydroxy-5-(3,4,5-trihydroxyphenyl) valeric acid (PubChem-compound 101900149), 5-(3',5')-Dihydroxyphenyl-gamma-valerolactone (HMDB0029187), Ferulic acid-4'-sulfate (PubChem-compound 6305574), 4-hydroxy-5-(3',4'-dihydroxyphenyl)valeric acid (PubChem-compound 124202072), Isoferulic acid (PubChem-compound 736189), Gallic acid (PubChem-compound 370), (S)-4-hydroxy-5-(3,5-dihydroxyphenyl) valeric acid (PubChem-compound 101900150), 5-(Hydroxyphenyl)-gamma-valerolactone-O-sulphate (HMDB0059993), 3-(4'-hydroxyphenyl)propionic acid (PubChem-compound 91), 4-Hydroxyhippuric acid (PubChem-compound 151012), 1-(3',4'-Dihydroxyphenyl)-3-(2'',4''-6''-trihydroxyphenyl)propan-2-ol (PubChem-compound 21722175), Catechin (PubChem-compound 1203), 3-(4'-Hydroxyphenyl)propionic acid (PubChem-compound 91), CoA (CHEBI:15346), 4-Hydroxybenzoic acid 3-sulfate (PubChem-compound 76974408), Gallocatechin (PubChem-compound 65084), 3-O-Methylgallic acid (CHEBI:28647), Pyrogallol-1-sulfate (PubChem-compound 54110629), Pyrogallol-2-O-glucuronide (PubChem-compound 122553541), Pyrogallol-2-sulfate (PubChem-compound 92013662), (-)-Epicatechin-3'-sulfate (PubChem-compound 124202088)

Notes on components:
- 3-(3,4-dihydroxyphenyl)propanoic acid: 3-(3,4-dihydroxyphenyl)propanoic acid
- 3-(3,4-dihydroxyphenyl)propanoic acid: Dihydrocaffeic acid
- 5-(3''-4''-Dihydroxyphenyl)-gamma-valerolactone: 5-[(3,4-dihydroxyphenyl)methyl]oxolan-2-one
- Pyrogallol: Benzene-1,2,3-triol
- (-)-Epicatechin: (3R)-2-(3,4-dihydroxyphenyl)-3,4-dihydro-2H-1-benzopyran-3,5,7-triol
- (-)-Epicatechin: 3,5,7,3',4'-Pentahydroxyflavane
- Theaflavin-3-gallate: (3R)-5,7-dihydroxy-2-{1,2,8-trihydroxy-9-oxo-4-[3S0-,5,7-trihydroxy-3,4-dihydro-2H-1-benzopyron-2-yl]benzo[7]annuel-6-yl}-3,4-dihydro-2H-1-benzopyran-3-yl 3,4,5-trihydroxybenzoate)
- 3-Hydroxyhippuric acid: 3-hydroxyhippuric acid
- 3-Hydroxyhippuric acid: N-(3-hydroxybenzoyl)glucine
- Theaflavin-3'-gallate: [(2R,3R)-5,7-dihydroxy-2-[3,4,5-trihydroxy-6-oxo-1-[(2S,3S)-3,5,7-trihydroxy-3,4-dihydro-2H-chromen-2-yl]benzo[7]annulen-8-yl]-3,4-dihydro-2H-chromen-3-yl]3,4,5-trihydroxybenzoate
- 3-Hydroxybenzoic acid: 3-hdroxybenzoic acid
- 3-Hydroxybenzoic acid: m-hydroxybenzoic acid
- 3-Hydroxybenzoic acid: 3-hydroxybenzenecarboxylic acid
- Benzoic acid-4-sulfate: aka 4-Sulfooxybenzoic acid
- 4-[(10R)-3,6-dihydroxy-10,13-dimethyl-2,3,4,5,6,7,8,9,11,12,14,15,16,17- tetradecahydro-1H-cyclopenta[a]phenanthren-17-yl]valeric acid: 5(phenyl)-gamma-hydroxyvaleric acid-3'-sulfate
- 3-(4'hydroxyphenyl)-propionic acid 3'-sulfate: AKA 3-(4'-Hydroxyphenyl)propionic acid-3'-sulfate; foudn in PhytoHub https://phytohub.eu/entries/PHUB001753
- m-Coumaric acid: m-Coumaric acid
- m-Coumaric acid: 3-hydroxycinnamic acid
- Pyrocatechol: Benzene-1,2-diol
- Ferulic acid-4'-O-glucuronide: (2R,3R,4R,5S,6R)-6-{4-[(1E)-2-carboxyeth-1-en-1-yl]-2-methoxyphenoxy}-3,4,5-trihydroxyoxane-2-carboxylic acid
- Ferulic acid-4'-O-glucuronide: trans-Ferulic acid glucuronide
- (-)Epigallocatechin: (2R,3R)-2-(3,4,5-trihydroxyphenyl)-3,4-dihydro-2H-chromene-3,5,7-triol)
- Isoferulic acid-3'-sulfate: (2E)-3-[4-methoxy-3-(sulfooxyphenyl]propan-2-enoic acid
- Isoferulic acid-3'-O-glucuronide: (2S,3S,4S,5R,6S)-6-[5-[(E)-2-carboxyethenyl]-2-methoxyphenoxy]-3,4,5-trihydroxyoxane-2-carboxylic acid
- 5-(3',4',5'-Trihydroxyphenyl)-gamma-valerolactone: 5-[(3,4,5-trihydroxyphenyl)methyl]oxolan-2-one
- 5-[(4-hydroxyphenyl)methyl]oxolan-2-one: 5-[(4-hydroxyphenyl)methyl]oxolan-2-one
- 5-[(4-hydroxyphenyl)methyl]oxolan-2-one: 5-(4'-hydroxyphenyl)-gamma-valerolactone
- Ferulic acid: 3-(4'-hydroxy-3-methoxyphenyl)prop-2-enoic acid
- Ferulic acid: 3-methylcaffeic acid
- Caffeic acid: (E )-3-(3,4-dihydroxyphenyl)prop-2-enoic acid
- 3-Phenylpropionic acid: 3-phenylpropionic acid
- 3-Phenylpropionic acid: 3-(phenyl)propionic acid
- 3-Phenylpropionic acid: Benzenepropanoic acid
- 3-Phenylpropionic acid: Dihydrocinnamic acid
- Homovanillic acid: Homovanillic acid
- Homovanillic acid: (4-hydroxy-3-methoxyphenyl)acetic acid
- Homovanillic acid: 3-methoxy-4-hydroxyphenylacetic acid
- Homovanillic acid: 3-methoxy-4-hydroxyphenylacetate
- Homovanillic acid: 3'-methoxy-4'-hydroxyphenylacetic
- 5'-(4'-hydroxyphenyl)-gamma-valerolactone-3-'sulfate: Might be know under the name 5-(Hydroxyphenyl)-γ-Valerolactone-Sulfate [PMID:31694297].
- 3,4-Dihydroxybenzoic acid: 3,4-Dihydroxybenzoic acid
- 3,4-Dihydroxybenzoic acid: Proteocatechuic acid
- 3-Hydroxyphenyl propionic acid: 3-Hydroxyphenylpropionic acid
- 3-Hydroxyphenyl propionic acid: 3-(3'-hydroxyphenyl)propionic acid
- ω-Phenylacetic acid: ω-Phenylacetic acid
- ω-Phenylacetic acid: Phenylacetic acid
- ω-Phenylacetic acid: 2-phenylacetic acid
- ω-Phenylacetic acid: 2-phenylethanoate
- Hippuric acid: hippuric acid
- Hippuric acid: N-benzoylglycine
- 4-hydroxy-5-(3'-hydroxyphenyl)valeric acid: AKA 5-(3'-hydroxyphenyl)-gamma-hydroxyvaleric acid; 4-Hydroxy-5-(3-hydroxyphenyl)valeric acid
- Dihydroferulic acid: 3-(4-hydroxy-3-methoxyphenyl)propanoic acid
- Dihydroferulic acid: dihydroconiferylate
- 5-(3,4-dihydroxyphenyl)pentanoic acid: 5-(3,4-dihydroxyphenyl)pentanoic acid
- 5-(3,4-dihydroxyphenyl)pentanoic acid: 5-(3',4'-dihydroxyphenyl)valeric acid
- Homoprotocatechuic acid: 3',4'-Dihydroxyphenylacetic acid
- 3-(3-Hydroxyphenyl)propionic acid: 3-(3-hydroxyphenyl)-propionic acid
- 3-(3-Hydroxyphenyl)propionic acid: 3-(3'-hydroxyphenyl)propionic acid
- 3-(3-Hydroxyphenyl)propionic acid: 3-hydroxyphenylpropionic acid
- 3-(3-Hydroxyphenyl)propionic acid: 3'-hydroxy-dihydrocinnamic acid
- 3-(3-Hydroxyphenyl)propionic acid: m-hydroxy-dihydrocinnamic acid
- Theaflavin-3,3'-digallate: [3-hydroxy-5-oxo-4-(3,4,4-trihydroxybenzoyl)oxy-1,8-bis[(2R,3R-3,5,7-trihydroxy-3,4-dihydro-2H-chromen-2-yl]benzo[7]annulen-6-yl]3,4,5-trihydroxybenzoate
- p-hydroxybenzoic acid: 4-hydroxybenzoic acid
- p-hydroxybenzoic acid: 4-hydroxybenzenecarboxylic acid
- p-Coumaric acid: Coumaric acid
- p-Coumaric acid: 4-hydroxycinnamic acid
- 5-(3,4,5-trihydroxyphenyl)valeric acid: AKA 5-(3,4,5-Trihydroxyphenyl)pentanoic acid (valeric is also known as pentanoic)
- (-)-Epicatechin 3-O-gallate: [(2R,3R)-5,7-dihydroxy-2-(3,4,5-trihydroxyphenyl)-3,4-dihydro-2H-chromen-3-yl]3,4,5-trihydroxybenzoate
- (-)-Epicatechin 3-O-gallate: Epigallocatechingallate
- Vanillic acid: vanillic acid
- Vanillic acid: 3-methoxy-4-hydroxybenzoic acid
- Vanillic acid: p-vanillic acid
- Vanillic acid: 4-hydroxy-3-methoxybenzoic acid
- 5-(3'hydroxyphenyl)- gamma-hydroxyvaleric acid 4'-O-glucuronide: AKA 5-(3'hydroxyphenyl)- gamma-hydroxyvaleric acid 4'-O-glucuronide; found in PhytoHub https://phytohub.eu/entries/PHUB001745
- 5-[(3-hydroxyphenyl)methyl]oxolan-2-one: 5-[(3-hydroxyphenyl)methyl]oxolan-2-one
- 5-[(3-hydroxyphenyl)methyl]oxolan-2-one: 5-(3'-hydroxyphenyl)-gamma-valerolactone
- 4-hydroxyhippuric acid: [(4-hydroxyphenyl)formamido]acetic acid
- 4-hydroxyhippuric acid: 4-hydroxyhippuric acid
- 4-hydroxyhippuric acid: 4'-Hydroxyhippuric acid
- 4-hydroxyhippuric acid: N-(4-hydroxybenzoyl)glycine
- Ferulic acid-4'-sulfate: (2E)-3-[3-methoxy-4-(sulfooxy)phenyl]prop-2-enoic acid
- Ferulic acid-4'-sulfate: trans-Ferulic acid sulfate
- 4-hydroxy-5-(3',4'-dihydroxyphenyl)valeric acid: AKA 4-Hydroxy-5-(3',4'-dihydroxyphenyl)-valeric acid-O-glucuronide
- Isoferulic acid: (E )-3-(3-hydroxy-4-methoxyphenyl)prop-2-enoic acid
- Isoferulic acid: 4-methylcaffeic acid
- Gallic acid: 3,4,5-trihydroxybenzoic acid
- p-hydroxybenzoic acid: p-hydroxybenzoic acid
- Benzoic acid-4-sulfate: AKA 4-Sulfooxybenzoic acid
- 4-Hydroxyhippuric acid: [(4-hydroxyphenyl)formamido]acetic acid
- 4-Hydroxyhippuric acid: 4-Hydroxyhippuric acid
- 4-Hydroxyhippuric acid: 4'-Hydroxyhippuric acid
- 4-Hydroxyhippuric acid: N-(4-hydroxybenzoyl)glycine
- 1-(3',4'-Dihydroxyphenyl)-3-(2'',4''-6''-trihydroxyphenyl)propan-2-ol: 2-[3-(3,4-dihydroxyphenyl)-2-hydroxypropyl]benzene-1,3,5-triol
- Catechin: 2-(3,4-dihydroxyphenyl)-3,4-dihydro-2H-chromene-3,5,7-triol
- Gallocatechin: (2R,3R)-2-(3,4,5-trihydroxyphenyl)-3,4-dihydro-2H-chromene-3,5,7-triol)
Literature for components:
- 3-(3,4-dihydroxyphenyl)propanoic acid: PMID 20854839, 25182418, 20726519, 21776473, 19671472
- Theaflavin: PMID 28595385, 24172307
- 1-(3'-4',5-trihydroxyphenyl)-3-(2'',4'',6''-trihydroxy)propan-2-ol: PMID 28125348, 20041649
- (-)-Epicatechin-3'-O-glucuronide: PMID 22664313, 19636448, 9929521, 16115350
- 5-(3''-4''-Dihydroxyphenyl)-gamma-valerolactone: PMID 21776473, 27495388, 20041649
- Pyrogallol: PMID 20854839, 28595385, 20041649, 20931601
- 4-O-Methylgallic acid: PMID 28595385
- (-)-Epicatechin: PMID 21776473, 27495388, 22664313, 19636448, 20041649, 9929521, 16115350
- Theaflavin-3-gallate: PMID 28595385, 24172307
- 3-Hydroxyhippuric acid: PMID 28125348, 21776473, 19671472, 28595385
- Theaflavin-3'-gallate: PMID 28595385, 24172307
- (+)-Catechin: PMID 21457417
- 3-Hydroxybenzoic acid: PMID 28125348, 21776473, 19671472, 28595385
- Benzoic acid-4-sulfate: PMID 28125348, 20854839
- 4-[(10R)-3,6-dihydroxy-10,13-dimethyl-2,3,4,5,6,7,8,9,11,12,14,15,16,17- tetradecahydro-1H-cyclopenta[a]phenanthren-17-yl]valeric acid: PMID 27495388
- Dihydroferulic acid-4'-O-glucuronide: PMID 22254058
- 3-(4'hydroxyphenyl)-propionic acid 3'-sulfate: PMID 27495388
- m-Coumaric acid: PMID 21776473, 19671472
- 5-(3'-hydroxyphenyl)-gamma-valerolactone-4'-O-glucuronide: PMID 27495388
- Dihydroferulic acid-4'-O-sulfate: PMID 20854839, 22254058
- Pyrocatechol: PMID 20041649
- Ferulic acid-4'-O-glucuronide: PMID 28125348
- Dihydrocaffeic acid 3-sulfate: PMID 20854839, 20726519
- (-)Epigallocatechin: PMID 24172307, 20041649
- Isoferulic acid-3'-sulfate: PMID 22254058
- Isoferulic acid-3'-O-glucuronide: PMID 28125348, 22254058
- 5-(3',4',5'-Trihydroxyphenyl)-gamma-valerolactone: PMID 20041649, 20931601
- Ferulic acid: PMID 20854839, 28125348, 22254058, 19671472, 25182418, 24602005
- Caffeic acid: PMID 25182418, 20854839, 22254058, 21776473, 19671472, 24602005
- 3-Phenylpropionic acid: PMID 25182418, 20726519
- Benzoic acid: PMID 28125348, 20854839, 25182418
- Homovanillic acid: PMID 28125348
- Coumaric Acid 4'-O-glucuronide: PMID 28125348
- 5'-(4'-hydroxyphenyl)-gamma-valerolactone-3-'sulfate: PMID 27495388
- 3,4-Dihydroxybenzoic acid: PMID 28125348, 20726519, 19671472, 24602005, 28595385
- Procyanidin(Dimer): PMID 21776473, 19636448, 16115350
- 3-Hydroxyphenyl propionic acid: PMID 21776473, 19671472
- ω-Phenylacetic acid: PMID 28125348, 25182418, 20854839
- Hippuric acid: PMID 20854839, 28125348, 24602005, 20041649
- 4-hydroxy-5-(3'-hydroxyphenyl)valeric acid: PMID 27495388
- Dihydroferulic acid: PMID 20854839, 22254058
- Homoprotocatechuic acid: PMID 19671472, 27495388, 20955651
- Caffeic acid-3'-sulfate: PMID 20854839, 22254058
- 1-(3,4-Dihydroxyphenyl)-3-(2,4,6-trihydroxyphenyl)propan-2-ol: PMID 21776473
- 3-(3-Hydroxyphenyl)propionic acid: PMID 25182418, 20041649
- Theaflavin-3,3'-digallate: PMID 28595385, 24172307
- p-hydroxybenzoic acid: PMID 28125348
- p-Coumaric acid: PMID 20726519, 19671472
- p-Hydroxyphenylacetic acid: PMID 20854839, 25182418, 20041649
- (+)Epiatechin: PMID 24172307
- Vanillic acid: PMID 28125348, 24602005
- 5-(3'hydroxyphenyl)- gamma-hydroxyvaleric acid 4'-O-glucuronide: PMID 27495388
- 5-[(3-hydroxyphenyl)methyl]oxolan-2-one: PMID 27495388
- 4-hydroxyhippuric acid: PMID 28125348, 20854839
- Dihydroferulic acid-4'-O-glucuronide: PMID 22254058, 20854839
- (S)-4-Hydroxy-5-(3,4,5-trihydroxyphenyl) valeric acid: PMID 20041649
- Ferulic acid-4'-sulfate: PMID 22254058, 20854839
- 4-hydroxy-5-(3',4'-dihydroxyphenyl)valeric acid: PMID 21776473, 27495388
- Isoferulic acid: PMID 20854839, 22254058, 21776473, 1967147
- Gallic acid: PMID 28595385
- 5-(Hydroxyphenyl)-gamma-valerolactone-O-sulphate: PMID 27495388
- 3-(4'-hydroxyphenyl)propionic acid: PMID 20854839
- p-hydroxybenzoic acid: PMID 28125348, 19671472, 24602005, 20041649
- 4-Hydroxyhippuric acid: PMID 28125348, 20854839, 19671472
- Pyrocatechol: PMID 20854839
- 1-(3',4'-Dihydroxyphenyl)-3-(2'',4''-6''-trihydroxyphenyl)propan-2-ol: PMID 21776473, 27495388, 20041649
- Catechin: PMID 20726519
- 3-(3,4-dihydroxyphenyl)propanoic acid: PMID 20854839, 25182418, 20726519
- 3-(3-Hydroxyphenyl)propionic acid: PMID 25182418, 20726519
- 3-(4'-Hydroxyphenyl)propionic acid: PMID 25182418, 20726519
- Reductase: PMID 25182418, 22254058
- Sulfuryltransferase: PMID 22254058
- CoA: PMID 25182418, 22254058
- Catechol-O-methyltransferase (COMT): PMID 22254058
- UDP-glucuronyltransferase: PMID 22254058
- 4-Hydroxybenzoic acid 3-sulfate: PMID 27495388
- Gallocatechin: PMID 24172307
- 3-(3,4-dihydroxyphenyl)propanoic acid: PMID 20854839, 25182418, 20726519, 21776473, 19671472, 28595385
- 3-(4'-hydroxyphenyl)propionic acid: PMID 20854839, 28595385
- 4-Hydroxyhippuric acid: PMID 28125348, 20854839, 19671472, 28595385
- p-hydroxybenzoic acid: PMID 28125348, 19671472, 24602005, 20041649, 28595385
- Homoprotocatechuic acid: PMID 19671472, 27495388
- 3-O-Methylgallic acid: PMID 28595385
- Pyrogallol-1-sulfate: PMID 28595385
- Pyrogallol-2-O-glucuronide: PMID 28595385
- Pyrogallol-2-sulfate: PMID 28595385
- (-)-Epicatechin-3'-sulfate: PMID 22664313, 19636448, 22240152, 9929521, 16115350
References:
- Kay CD et al. (2017) Anthocyanins and Flavanones Are More Bioavailable than Previously Perceived: A Review of Recent Evidence. Annu Rev Food Sci Technol. PMID 28125348
- Urpi-Sarda M et al. (2009) Targeted metabolic profiling of phenolics in urine and plasma after regular consumption of cocoa by liquid chromatography-tandem mass spectrometry. J Chromatogr A. PMID 19671472
- Schantz M et al. (2010) Metabolism of green tea catechins by the human small intestine. Biotechnol J. PMID 20931601
- Gross G et al. (2010) In vitro bioconversion of polyphenols from black tea and red wine/grape juice by human intestinal microbiota displays strong interindividual variability. J Agric Food Chem. PMID 20726519
- Borges G et al. . PMID 27495388
- van der Hooft JJ et al. (1975) Trypsin-catalyzed activation of aspartase. Biochem Biophys Res Commun. DOI 10.1021/ac3017339
- Clifford MN et al. (2013) Human studies on the absorption, distribution, metabolism, and excretion of tea polyphenols. Am J Clin Nutr. PMID 24172307
- (2012) Identification and expression analysis of genes involved in anthocyanin and proanthocyanidin biosynthesis in the fruit of blackberry . PMID 28595385
- Crozier A et al. (2009) Dietary phenolics: chemistry, bioavailability and effects on health. Nat Prod Rep. PMID 19636448
- Pereira-Caro G et al. (2017) Bioavailability of Black Tea Theaflavins: Absorption, Metabolism, and Colonic Catabolism. J Agric Food Chem. PMID 28595385
- Urpi-Sarda M et al. (1990) The current distribution of CD4+ T-lymphocyte counts among adultsin the United States with human immunodeficiency virus infections: estimates based on the experience of the U.S. Army. U.S. Army Retrovirus Research Group. J Acquir Immune Defic Syndr. PMID 1967147
- Ottaviani JI et al. (2012) Structurally related (-)-epicatechin metabolites in humans: assessment using de novo chemically synthesized authentic standards. Free Radic Biol Med. PMID 22240152
- Actis-Goretta L et al. (2012) Elucidation of (-)-epicatechin metabolites after ingestion of chocolate by healthy humans. Free Radic Biol Med. PMID 22664313
- Roowi S et al. (2010) Green tea flavan-3-ols: colonic degradation and urinary excretion of catabolites by humans. J Agric Food Chem. PMID 20041649
- Okushio K et al. (1999) Identification of (-)-epicatechin metabolites and their metabolic fate in the rat. Drug Metab Dispos. PMID 9929521
- de Ferrars RM et al. (2014) The pharmacokinetics of anthocyanins and their metabolites in humans. Br J Pharmacol. PMID 24602005
- Monagas M et al. (2010) Insights into the metabolism and microbial biotransformation of dietary flavan-3-ols and the bioactivity of their metabolites. Food Funct. PMID 21776473
- Del Rio D et al. (2010) Bioavailability of coffee chlorogenic acids and green tea flavan-3-ols. Nutrients. PMID 22254058
- Rodriguez-Mateos A et al. (2014) Bioavailability, bioactivity and impact on health of dietary flavonoids and related compounds: an update. Arch Toxicol. PMID 25182418
- Crozier A et al. (2010) Bioavailability of dietary flavonoids and phenolic compounds. Mol Aspects Med. PMID 20854839
- Tsang C et al. (2005) The absorption, metabolism and excretion of flavan-3-ols and procyanidins following the ingestion of a grape seed extract by rats. Br J Nutr. PMID 16115350
- Del Rio D et al. (2010) Berry flavonoids and phenolics: bioavailability and evidence of protective effects. Br J Nutr. PMID 20955651
- Kutschera M et al. (2011) Isolation of catechin-converting human intestinal bacteria. J Appl Microbiol. PMID 21457417